GYS1: innate immunity interactions
Curated in InnateDB. Organism: Homo sapiens.

APP physically associates with GYS1 (physical association). protein array, PMID 21832049
GRK5 physically associates with GYS1 (physical association). pull down, epithelial cell, breast adenocarcinoma cell line, PMID 22952844